VPS68 (SGD:S000005489)
GO-CAM causal activity model. Organism: Saccharomyces cerevisiae S288C.

Annotated activities:
- VPS68 has no recorded molecular function [GO_REF:0000015]
- VPS68 acts in late endosome to vacuole transport via multivesicular body sorting pathway [PMID 18216282]
- VPS68 acts in protein targeting to vacuole [PMID 12134085]
Other statements:
- VPS68 (active in endosome) [PMID 39271159]
- VPS68 (located in fungal-type vacuole membrane) [PMID 14562095]
- VPS68 (located in mitochondrion) [PMID 14576278]
- VPS68 (part of Vps55/Vps68 complex) [PMID 18216282]